Pathway figure: Intrinsic Hippo activation by Drosophila HLH proteins
Paper: Disease implication of hyper-Hippo signalling. Shu-Ping Wang, et al. Open Biol. 2016 Oct;6(10):160119. PMC5090056, F2

Caption: Intrinsic Hippo activation by Drosophila HLH proteins. Depletion of Drosophila ID protein results in elevated Drosophila E protein. The high levels of E protein activate ex transcription through binding to the E-box sites in the cis-regulatory element, thereby activating the Hippo pathway. The hyperactivated Hippo pathway prevents cellular proliferation and survival, leading to the elimination of misspecified progenitor cells.
